Organism: Pseudomonadaceae
Source: RegPrecise 3
Regulator type: RNA regulatory element
Genomes: Azotobacter vinelandii AvOP (11 genes); Pseudomonas putida KT2440 (18 genes); Pseudomonas aeruginosa PAO1 (24 genes); Pseudomonas fluorescens Pf-5 (22 genes); Pseudomonas syringae pv. tomato str. DC3000 (19 genes); Pseudomonas stutzeri A1501 (14 genes); Pseudomonas entomophila L48 (23 genes); Pseudomonas mendocina ymp (25 genes)

Regulated gene orthologs, most conserved first:
- cbiA (Cobyrinic acid A,C-diamide synthase): 8 of 8 genomes (Avin_33120, PP1673, PA1273, PFL_4430, PSPTO1709, PST_1292, PSEEN1379, Pmen_1751)
- bluB (Cobalamin biosynthesis protein BluB @ 5,6-dimethylbenzimidazole synthase, flavin destructase family): 8 of 8 genomes (Avin_33110, PP1674, PA1274, PFL_4429, PSPTO1710, PST_1293, PSEEN1380, Pmen_1752)
- cbiB (Adenosylcobinamide-phosphate synthase): 8 of 8 genomes (Avin_33100, PP1675, PA1275, PFL_4428, PSPTO1711, PST_1295, PSEEN1381, Pmen_1753)
- cobD (L-threonine 3-O-phosphate decarboxylase (EC 4.1.1.81)): 8 of 8 genomes (Avin_33090, PP1676, PA1276, PFL_4427, PSPTO1712, PST_1296, PSEEN1382, Pmen_1754)
- cbiP (Cobyric acid synthase): 8 of 8 genomes (Avin_33080, PP1677, PA1277, PFL_4426, PSPTO1713, PST_1297, PSEEN1383, Pmen_1755)
- cobU (Adenosylcobinamide-phosphate guanylyltransferase (EC 2.7.7.62)): 8 of 8 genomes (Avin_33060, PP1678, PA1278, PFL_4425, PSPTO1714, PST_1298, PSEEN1384, Pmen_1756)
- cobT (Nicotinate-nucleotide--dimethylbenzimidazole phosphoribosyltransferase (EC 2.4.2.21)): 8 of 8 genomes (Avin_33050, PP1679, PA1279, PFL_4424, PSPTO1715, PST_1299, PSEEN1385, Pmen_1757)
- cobC (Alpha-ribazole-5'-phosphate phosphatase (EC 3.1.3.73)): 8 of 8 genomes (Avin_33040, PP1680, PA1280, PFL_4423, PSPTO1716, PST_1300, PSEEN1386, Pmen_1758)
- cobS (Cobalamin synthase): 8 of 8 genomes (Avin_33030, PP1681, PA1281, PFL_4422, PSPTO1717, PST_1301, PSEEN1387, Pmen_1759)
- btuR (Cob(I)alamin adenosyltransferase (EC 2.5.1.17)): 7 of 8 genomes (PP1672, PA1272, PFL_4431, PSPTO1708, PST_1291, PSEEN1378, Pmen_1750)
- btuF (Vitamin B12 ABC transporter, B12-binding component BtuF): 6 of 8 genomes (PP2418, PA2913, PSPTO3256, PST_1294, PSEEN3067, Pmen_4565)
- chII (ChlI component of cobalt chelatase involved in B12 biosynthesis): 5 of 8 genomes (PP3506, PFL_3653, PSPTO3148, PSEEN2434, Pmen_4585)
- chlD (ChlD component of cobalt chelatase involved in B12 biosynthesis): 5 of 8 genomes (PP3505, PFL_3652, PSPTO3147, PSEEN2435, Pmen_4584)
- btuB (Outer membrane vitamin B12 receptor BtuB): 5 of 8 genomes (PP2420, PA2911, PFL_2970, PSEEN2012, Pmen_4567)
- btuC (Vitamin B12 ABC transporter, permease component BtuC): 5 of 8 genomes (PP2417, PA2914, PSPTO3257, PSEEN3068, Pmen_4564)
- btuD (Vitamin B12 ABC transporter, ATPase component BtuD): 5 of 8 genomes (PP2416, PA2912, PSPTO3258, PSEEN3066, Pmen_4566)
- cbtA (Predicted cobalt transporter CbtA): 4 of 8 genomes (PA2946, PFL_3657, PSPTO3152, PSEEN2429)
- btuB2 (Outer membrane vitamin B12 receptor BtuB): 3 of 8 genomes (PA1271, PFL_2240, PST_1289)
- cobE (Cobalamin biosynthesis protein CobE): 3 of 8 genomes (PA2947, PFL_3658, PSEEN2428)
- cbiF (Cobalt-precorrin-4 C11-methyltransferase (EC 2.1.1.133)): 3 of 8 genomes (PA2948, PFL_3659, PSEEN2427)
- cbtB (hypothetical protein): 3 of 8 genomes (PFL_3656, PSPTO3151, PSEEN2431)
- cobW (CobW GTPase involved in cobalt insertion for B12 biosynthesis): 2 of 8 genomes (PP3508, PSEEN2432)
- cobG (Cobalamin biosynthesis protein CobG): 2 of 8 genomes (PA2906, Pmen_4571)
- cbiC (Cobalt-precorrin-8x methylmutase (EC 5.4.1.2)): 2 of 8 genomes (PA2905, Pmen_4572)
- cbiL (Cobalt-precorrin-2 C20-methyltransferase (EC 2.1.1.130)): 2 of 8 genomes (PA2904, Pmen_4573)
- cbiGH (Cobalamin biosynthesis protein CbiG / Cobalt-precorrin-3b C17-methyltransferase): 2 of 8 genomes (PA2903, Pmen_4574)
- cobN (CobN component of cobalt chelatase involved in B12 biosynthesis): 2 of 8 genomes (PA2944, Pmen_4586)
- cbiW (Putative 2Fe-2S ferredoxin CbiW involved in B12 biosynthesis): 2 of 8 genomes (PFL_2239, PSEEN2578)
- btuB1 (Outer membrane vitamin B12 receptor BtuB): 2 of 8 genomes (PST_0846, Pmen_3845)
- btuB2-btuM-btuR (Outer membrane vitamin B12 receptor BtuB / Optional hypothetical component of the B12 transporter BtuM / Cob(I)alamin adenosyltransferase (EC 2.5.1.17)): 1 of 8 genomes (Avin_33130)
- btuF2 (Vitamin B12 ABC transporter, B12-binding component BtuF): 1 of 8 genomes (PFL_2238)
- btuM (Optional hypothetical component of the B12 transporter BtuM): 1 of 8 genomes (PST_1290)
- cbtC (Predicted cobalt transporter CbtC): 1 of 8 genomes (Pmen_3752)

Regulog: Cobalamin - Pseudomonadaceae
Biological process: Cobalamin biosynthesis
Effector: Adenosylcobalamin
Regulator family: RF00174
